MNXR112873: long-chain fatty-acyl-CoA hydrolase

Reaction: a long-chain fatty acyl-CoA + H2O = Long-chain fatty acid + CoA
Not balanced or not checked.
Compounds:
- a long-chain fatty acyl-CoA (MNXM146118; chebi:83139), C22H31N7O17P3S*, charge -4, SMILES [*]C(=O)SCCNC(=O)CCNC(=O)[C@H](O)C(C)(C)COP(=O)([O-])OP(=O)([O-])OC[C@H]1O[C@@H](N2C=NC3=C2N=CN=C3N)[C@H](O)[C@@H]1OP(=O)([O-])[O-]
- H2O (WATER; mnx:WATER), H2O, charge 0, SMILES [H]O[H]
- Long-chain fatty acid (MNXM726858; keggC:C00638), C3H5O2*, charge 0, SMILES [*]CCC(=O)O
- CoA (MNXM727276; chebi:57287), C21H32N7O16P3S, charge -4, SMILES CC(C)(COP(=O)([O-])OP(=O)([O-])OC[C@H]1O[C@@H](N2C=NC3=C2N=CN=C3N)[C@H](O)[C@@H]1OP(=O)([O-])[O-])[C@@H](O)C(=O)NCCC(=O)NCCS
EC numbers: 3.1.2.2 (palmitoyl-CoA hydrolase)

The same reaction in each source database:
- KEGG R09450 (long-chain fatty-acyl-CoA hydrolase): Long-chain acyl-CoA + H2O <=> Long-chain fatty acid + CoA
